Reaction: ATP + L-Glutamate + L-Serine <-> ADP + Phosphate + L-gamma-Glutamyl-L-serine (SABIO-RK)

Escherichia coli: glutamate---cysteine ligase (EC 6.3.2.2), gshA (P0A6X0), gshA (P0A6W9), gshA (Q8X900). Source: Escherichia coli gamma-Glutamylcysteine Synthetase (PMID 11675389).
  L-Glutamate + ATP + L-Serine => Phosphate + L-gamma-Glutamyl-L-serine + ADP; cofactor Mg2+; recombinant; pH 8.2, 37 °C; Vmax 173.6 ± 12.22 mol s^-1 g^-1, concentration(L-Glutamate) 0.025 M, Km(L-Serine) 0.0246 ± 0.0028 M, concentration(ATP) 0.01 M, concentration(Mg2+) 0.025 M
  ATP + L-Serine + L-Glutamate => L-gamma-Glutamyl-L-serine + ADP + Phosphate; cofactor Mn2+; recombinant; pH 8.2, 37 °C; Vmax 28.61 ± 1.667 mol s^-1 g^-1, concentration(Mn2+) 0.01 M, concentration(L-Glutamate) 0.025 M, concentration(ATP) 0.01 M, Km(L-Serine) 0.0076 ± 0.0016 M